A lipid-related gene of Homo sapiens (LIPID MAPS Proteome Database).

EC Number: 3.1.-.-
Summary: This gene encodes a member of the glycerophosphodiester phosphodiesterase family of enzymes that catalyze the hydrolysis of deacylated glycerophospholipids to glycerol phosphate and alcohol. The encoded protein is localized to the cytoplasm and concentrates near the perinuclear region. Alternative splicing results in multiple transcript variants. [provided by RefSeq, Oct 2009]
Similarity: Belongs to the glycerophosphoryl diester phosphodiesterase family.
Similarity: Contains 1 GP-PDE domain.
Subcellular Location: Cytoplasm . Membrane {ECO
Tissue Specificity: Detected in placenta, liver, kidney, pancreas, spleen, thymus, ovary, small intestine and peripheral blood leukocytes.
GO function: glycerophosphodiester phosphodiesterase activity (IEA); metal ion binding (IEA)
GO process: glycerol metabolic process (IEA); lipid metabolic process (IEA)
GO component: cytoplasm (IEA); integral component of membrane (IEA); membrane (IDA)
Domains: Glycerophosphoryl diester phosphodiesterase; PLC-like phosphodiesterase, TIM beta/alpha-barrel domain

The entry described above is GDPD1, glycerophosphodiester phosphodiesterase domain containing 1 (Homo sapiens).